Matr3 (MGI:MGI:1298379)
Organism: Mus musculus
Type: Gene Ontology causal activity model

Annotated activities:
- Matr3 acts causally upstream of or within heart valve development [mutant phenotype: PMID 25574029]
- Matr3 acts causally upstream of or within blastocyst formation [mutant phenotype: PMID 27869233]
- Matr3 acts causally upstream of or within ventricular septum development [mutant phenotype: PMID 25574029]
Other statements:
- Matr3 (located in nucleus (part of endocardial cell)) [direct assay: PMID 25574029]
- Matr3 (located in nucleus (part of heart valve)) [direct assay: PMID 25574029]
- Matr3 (located in nucleus (part of interventricular septum muscular part; part of cardiac muscle cell)) [direct assay: PMID 25574029]
- Matr3 (located in nucleus (part of vascular associated smooth muscle cell; part of artery)) [direct assay: PMID 25574029]
- Matr3 (located in nucleus (part of vein endothelial cell)) [direct assay: PMID 25574029]
- Matr3 (located in nucleus (part of ventricular cardiac muscle cell)) [direct assay: PMID 25574029]